atrochrysone biosynthetic gene cluster (FunBGCs FBGC00549)

Organism: Calonarius odorifer DH149
Core enzymes: NR-PKS

Genes, in cluster order
- CoPKS1 (UMW72407.1; 1668 aa, +): polyketide synthase CoPKS1

References: PMID 35218274, doi:10.1002/anie.202116142